Reactions and enzymes of one metabolic pathway
- 4-phospho-D-threonate 3-dehydrogenase (EC 1.1.1.408); 4-phospho-D-erythronate 3-dehydrogenase (EC 1.1.1.409); 3-dehydro-4-phosphotetronate decarboxylase (EC 4.1.1.104) [Escherichia coli K-12 otnC]: 3-dehydro-4-phospho-D-erythronate = glycerone phosphate + CO2
   note: natural substrates
   ids: MetaCyc RXN-18588,RXN-18589; BRENDA BR52021,BR52024
- L-threonate 2-dehydrogenase (EC 1.1.1.411) [Escherichia coli K-12 ltnD]: L-threonate + NAD+ = 2-dehydro-L-erythronate + NADH + H+
   note: natural substrates
   ids: MetaCyc RXN-18590; BRENDA BR52026
- 2-dehydrotetronate isomerase (EC 5.3.1.35) [Escherichia coli K-12 otnI]: 2-dehydro-L-erythronate = 3-dehydro-L-erythronate
   note: natural substrates
   ids: MetaCyc RXN-18592; BRENDA BR52072
- 3-dehydrotetronate 4-kinase (EC 2.7.1.217) [Escherichia coli K-12 otnK]: ATP + 3-dehydro-L-erythronate = ADP + 3-dehydro-4-phospho-L-erythronate
   note: natural substrates
   ids: MetaCyc RXN-18595; BRENDA BR52063
Gene names in square brackets are Swiss-Prot proteins with that EC number.

Pathway: L-threonate degradation (MetaCyc pathway; reactions matched in BKMS-react)